RHEA:84075: (13S)-hydroperoxy-(9Z,11E)-octadecadienoate = (9Z,13S)-12,13-epoxyoctadeca-9,11-dienoate + H2O

Left side:
- (13S)-hydroperoxy-(9Z,11E)-octadecadienoate [13(S)-HPODE(1−)]: CHEBI:57466; formula C18H31O4, charge -1; SMILES CCCCC[C@@H](/C=C/C=C\CCCCCCCC(=O)[O-])OO
Right side:
- (9Z,13S)-12,13-epoxyoctadeca-9,11-dienoate: CHEBI:57465; formula C18H29O3, charge -1; SMILES CCCCC[C@@H]1O/C1=C\C=C/CCCCCCCC(=O)[O-]
- H2O [water]: CHEBI:15377; formula H2O, charge 0; SMILES O
Reaction SMILES (left to right): CCCCC[C@@H](/C=C/C=C\CCCCCCCC(=O)[O-])OO>>CCCCC[C@@H]1O/C1=C\C=C/CCCCCCCC(=O)[O-].[H]O[H]
Status: approved, chemically balanced.

Enzymes curated in Swiss-Prot (6 proteins, 4 organisms):
- Arabidopsis thaliana (Mouse-ear cress): CYP74A, Allene oxide synthase, chloroplastic (Q96242; physiological direction left-to-right; experimental; PMID:8756596)
- Parthenium argentatum (Guayule rubber plant): CYP74A2, Allene oxide synthase CYP74A2 (Q40778; physiological direction left-to-right; experimental; PMID:7721745)
- Solanum lycopersicum (Tomato) (Lycopersicon esculentum): AOS1, Allene oxide synthase 1, chloroplastic (K4BV52; physiological direction left-to-right; experimental; PMID:10759530); AOS3, Allene oxide synthase 3 (Q8GZP5; physiological direction left-to-right; experimental; PMID:12351632, PMID:18780387); AOS2, Allene oxide synthase 2, chloroplastic (Q9LLB0; physiological direction left-to-right; experimental; PMID:10859201)
- Linum usitatissimum (Flax) (Linum humile): CYP74A, Allene oxide synthase, chloroplastic (P48417; physiological direction left-to-right; by similarity)

Literature: PMID:7721745, PMID:8756596
